Regulon: TPP regulon
Species: Clostridium bolteae ATCC BAA-613
Database: RegPrecise 3
Biological process: Thiamine biosynthesis
Effector: Thiamine pyrophosphate
Regulator family: RF00059
Regulog: TPP - Clostridiaceae
Regulator type: RNA regulatory element
Size: 8 genes in 3 operons
Method: comparative genomics reconstruction; positions are relative to the first gene's start codon

Regulated operons:
Operon COG0011-thiX-thiY-thiZ
  Element: ACAATGAAAAGGGGT... at -189 (score 61)
  COG0011 (CLOBOL_05155): Cytoplasmic thiamin-binding component of thiamin ABC transporter, COG0011 family
  thiX (CLOBOL_05156): Thiamin ABC transporter, transmembrane component
  thiY (CLOBOL_05157): Thiamin ABC transporter, substrate-binding component
  thiZ (CLOBOL_05158): Thiamin ABC transporter, ATPase component
Operon thiW-thiM-thiE
  Element: CTAAATGACAACAGG... at -118 (score 60.6)
  thiW (CLOBOL_04495): Substrate-specific component ThiW of predicted thiazole ECF transporter
  thiM (CLOBOL_04494): Hydroxyethylthiazole kinase (EC 2.7.1.50)
  thiE (CLOBOL_04493): Thiamin-phosphate pyrophosphorylase (EC 2.5.1.3)
Operon thiD
  Element: TTGTAAATAAACGGG... at -253 (score 51.8)
  thiD (CLOBOL_02869): Phosphomethylpyrimidine kinase (EC 2.7.4.7)
